# FAP
Organism: Homo sapiens
Protein name: Prolyl endopeptidase FAP

Ligands in cell-cell communication lists:
- NPY (Pro-neuropeptide Y): listed by Baccin 2019 (via LIANA), CellTalkDB, Cellinker (via LIANA), EMBRACE (via LIANA), LIANA consensus, LRdb, NicheNet v2, OmniPath ligrecextra, Ramilowski 2015, connectomeDB2020, iTALK; secreted ligand; literature supported; PMID 21314817, 26621486
- PYY (Peptide YY): listed by Baccin 2019 (via LIANA), CellTalkDB, Cellinker (via LIANA), EMBRACE (via LIANA), LIANA consensus, LRdb, NicheNet v2, OmniPath ligrecextra, Ramilowski 2015, connectomeDB2020, iTALK; secreted ligand; literature supported; PMID 21314817
- GRP (Gastrin-releasing peptide): listed by Cellinker (via LIANA), LIANA consensus, NicheNet v2
- NPPB (Natriuretic peptides B): listed by Cellinker (via LIANA), LIANA consensus, NicheNet v2
- PAM (Peptidyl-glycine alpha-amidating monooxygenase): listed by Cellinker (via LIANA), LIANA consensus, NicheNet v2
- GCG (Pro-glucagon): listed by Cellinker (via LIANA), LIANA consensus
- GIP (Gastric inhibitory polypeptide): listed by Cellinker (via LIANA), LIANA consensus
- TAC1 (Protachykinin-1): listed by Cellinker (via LIANA), LIANA consensus